Hexadecanoic acid
KEGG compound C00249
Also called: Hexadecanoate; Hexadecylic acid; Palmitic acid; Palmitate; Cetylic acid

Properties:
  Formula: C16H32O2
  Exact mass: 256.2402
  Mol weight: 256.42

Reactions:
  Palmitoyl-CoA + H2O <=> CoA + Hexadecanoic acid (R01274, EC 3.1.2.2, 3.1.2.20)
  ATP + Hexadecanoic acid + CoA <=> AMP + Palmitoyl-CoA + Diphosphate (R01280, EC 6.2.1.3)
  Hexadecanoic acid + 2 Hydrogen peroxide <=> Pentadecanal + CO2 + 3 H2O (R01703, EC 1.11.1.3)
  Hexadecanal + NAD+ + H2O <=> Hexadecanoic acid + NADH + H+ (R01704, EC 1.2.1.48)
  Hexadecanoic acid + Protein <=> Palmitoyl-protein + H2O (R01705, EC 3.1.2.22)
  Hexadecanoyl-[acp] + H2O <=> Acyl-carrier protein + Hexadecanoic acid (R01706, EC 2.3.1.85, 3.1.2.14)
  Retinyl palmitate + H2O <=> Retinol + Hexadecanoic acid (R02368, EC 3.1.1.-)
  11-cis-Retinyl palmitate + H2O <=> 11-cis-Retinol + Hexadecanoic acid (R03049, EC 3.1.1.63)
  S-Palmitoylprotein + H2O <=> Hexadecanoic acid + [Protein]-L-cysteine (R08602, EC 3.1.2.22)
  Hexadecanoic acid + [Reduced NADPH---hemoprotein reductase] + Oxygen <=> 16-Hydroxypalmitate + [Oxidized NADPH---hemoprotein reductase] + H2O (R09451, EC 1.14.14.80, 1.14.-.-)
  ATP + Hexadecanoic acid <=> Diphosphate + (Palmitoyl)adenylate (R12396, EC 6.2.1.57)
  ATP + Hexadecanoic acid + Peptidyl-carrier protein <=> AMP + Diphosphate + Palmitoyl-[(hydroxy)phthioceranic acid synthase] (R12398, EC 6.2.1.57)
  C22972 + H2O <=> C22966 + Hexadecanoic acid (R12687, EC 3.-.-.-)
  C22970 + H2O <=> C22971 + Hexadecanoic acid (R13398, EC 3.-.-.-)

Pathways:
  Fatty acid biosynthesis (map00061)
  Fatty acid elongation (map00062)
  Fatty acid degradation (map00071)
  Cutin, suberine and wax biosynthesis (map00073)
  Glycosylphosphatidylinositol (GPI)-anchor biosynthesis (map00563)
  Biosynthesis of unsaturated fatty acids (map01040)
  Biosynthesis of plant secondary metabolites (map01060)
  Metabolic pathways (map01100)
  Fatty acid metabolism (map01212)

Modules:
  beta-Oxidation, acyl-CoA synthesis (M00086)

Networks:
  beta-Oxidation in mitochondria (nt06020)

Classification:
  Compounds with biological roles > Lipids > Fatty acids > Saturated fatty acids
  Lipids > FA  Fatty acyls > FA01 Fatty Acids and Conjugates > FA0101 Straight chain fatty acids
  Phytochemical compounds > Fatty acids related compounds > Fatty acids > Saturated fatty acids

Comment:
  Same as: D05341

Cross-references:
  CAS: 57-10-3
  PubChem: 3548
  ChEBI: 15756
  LIPIDMAPS: LMFA01010001
  KNApSAcK: C00001233 C00030479
  PDB-CCD: PLM[PDBj]
  J-GLOBAL: J1.378A
